Pathway figure: REVIEW: Oxytocin: Crossing the Bridge between Basic Science and Pharmacotherapy.
Paper: REVIEW: Oxytocin: Crossing the Bridge between Basic Science and Pharmacotherapy. Cedric Viero, et al. CNS Neurosci Ther. 2010 Oct;16(5):e138-e156. PMC2972642, Figure 2
Candidate Homo sapiens genes, from OCR of the figure and alias matching: INSR, RHOA, EEF2, F2, MEF2C, ELK1, CCND1

Caption: Schematic diagram of OTR‐linked signaling pathways. Oxytocin receptor (OTR) activation leads to three different GTP‐binding protein mechanisms. The major mechanism is mediated by the Gq/PLC/InsP3pathway. When oxytocin binds to OTR, it activates Gαq/11 and then phospholipase C (PLC), which induces the cleavage of PIP2 to inositoltrisphosphate (InsP3) and diacylglycerol (DAG). InsP3 induces Ca2+ release from Ca2+ stores via InsP3R and, in some cells, causes Ca2+‐induced Ca2+ release (CICR) via the ryanodine receptor (RyR). The activation of Gq also causes membrane depolarization*, which, in turn, activates VGCCs and then facilitates Ca2+ entry through VGCCs. Thus, increased cytosolic Ca2+ ([Ca2+]i) stimulates CaMK after binding to the Ca2+ binding protein Calmodulin. The Ca2+/CaM complex then activates CaMK and causes various cellular responses, such as smooth muscle contractions, or induces the activation of several different types of enzymes, such as NOS or PI3K. DAG causes protein kinase C (PKC) activation and also various cellular responses. Additional pathways activated through the OTR include the MAP‐kinase (MAPK) and the Rho kinase pathways. The increased transcription of COX2 mediates the increased production and secretion of prostaglandins. The OTR‐mediated opening of Ca2+ channels is likely mediated through free Gβγ subunits. The OT receptor is known to be coupled with the other G proteins, Gs and Gi, both of which are linked with the AC pathway. The proliferative effects involve MAPK‐mediated activation of specific gene transcription. The trophic effects are mediated via a PKC‐mediated activation of eEF2. Activation of the Rho and MAP kinase pathways, the increase in intracellular Ca2+ and the increased prostaglandin secretion all contribute to the contractile effects. The antiproliferative effects observed in certain cells types appear to be mediated via αi G protein subunits. For further details, see the text and the references therein. The solid red lines and broken blue lines indicate activation and inhibition, respectively. Abbreviations: VGCC = Voltage‐gated Ca2+ channel; InsP3R = InsP3 receptor; RyR = Ryanodine receptor; PLC = Phospholipase C; DAG = Diacyl glycerol; Ca2+/CaM = Ca2+‐calmodulin complex; CaMK = Ca2+/Calmodulin‐dependent protein kinase; NOS = NO synthase; PLA2= Phospholipase A2; COX2 = Cyclooxygenase 2; AC = Adenylate cyclase; PI3K = Phosphoinositide 3‐kinase; ROK = Rho kinase. #The Gi mediated anti‐proliferative effect has been described as dependent on epidermal growth factor receptor (EGFR) transactivation and mitogen‐activated protein kinase (MAPK) activation via a PLC/PI3K/cellular sarcoma tyrosine kinase (c‐Src)‐dependent pathway that ultimately leads to a sustained activation of the cell cycle inhibitor [].* The mechanisms of the oxytocin‐induced membrane depolarization have been explored in various types of neuronal cells, and they are classified as follows: 1. Suppression of voltage‐gated K+ currents 2. Activation of non‐selective cationic currents 3. Activation of sustained Na+‐dependent currents (could be the same as 2) Inhibition of GABAA receptors (this would depolarize if GABA acts as a tonic inhibitory modulator).
